Organism: Drosophila melanogaster

Ligands in cell-cell communication lists:
BthD (Selenoprotein BthD): listed by FlyPhoneDB2; other; low rank; prediction
CG18641: listed by FlyPhoneDB2; other; low rank; prediction
EbpIII (Ejaculatory bulb-specific protein 3): listed by FlyPhoneDB2; other; low rank; prediction
PGRP-SA (Peptidoglycan-recognition protein SA): listed by FlyPhoneDB2; other; low rank; prediction
[this receptor] (Protein sidekick): listed by FlyPhoneDB2; other; high rank; annotation

Receptor: sdk
Protein name: Protein sidekick